DEFB103A: pathway-derived functional interactions
Reactome functional interaction network. Organism: Homo sapiens.

- DEFB103A is functionally linked, without direction, to [same complex, shared input] CCR2, CCR6, TLR1, TLR2.